Ortholog: enterobactin C-glucosyltransferase
KEGG ortholog K23725
Symbol: iroB
EC: 2.4.1.369

Functional classification:
* KEGG Orthology (KO) > Not Included in Pathway or Brite > Unclassified: metabolism > Enzymes with EC numbers
* Enzymes > 2. Transferases > 2.4  Glycosyltransferases > 2.4.1  Hexosyltransferases > 2.4.1.369  enterobactin C-glucosyltransferase

Cross-references:
* COG: COG1819
* CAZy: GT1

References:
* Foshag D et al. The C-glycosyltransferase IroB from pathogenic Escherichia coli: identification of residues required for efficient catalysis. Biochim Biophys Acta 1844:1619-30 (2014) doi:10.1016/j.bbapap.2014.06.010
* Fischbach MA et al. In vitro characterization of IroB, a pathogen-associated C-glycosyltransferase. Proc Natl Acad Sci U S A 102:571-6 (2005) doi:10.1073/pnas.0408463102
